Neutralizing auto-Abs to type I IFNs underlie life-threatening COVID-19 pneumonia
PMC7857397

Candidate Homo sapiens genes, from OCR of the figure and alias matching: TLR3, IRF7, IFNAR1, IFNAR2
